Possible Homo sapiens genes, matched automatically to the figure's text: POMC, STAT3, CDKN2B
Possible Mus musculus genes, matched automatically to the figure's text: Pomc, Stat3, Cdkn2b

Caption: IBxIB = pure Iberian pigs; IBxLW = Iberian x Large White crossbreds.
Paper: Hypothalamic transcriptome analysis reveals male-specific differences in molecular pathways related to oxidative phosphorylation between Iberian pig genotypes. Ana Heras-Molina, et al. PLoS One. 2022;17(8):e0272775. PMC9380940, F3
Pathway figure: Causal network predicted for STAT3 regulator showing its relationship with obesity and inflammatory response, obtained using Ingenuity Pathway Analysis (IPA)
